MNXR123684: RXN66-164.c

Reaction: Oxoamide (MNXM10235) = 5'-Hydroxycotinine (MNXM10273)
Mass and charge balanced.
Compounds:
- Oxoamide (MNXM10235; chebi:166504), C10H12N2O2, charge 0, SMILES CNC(=O)CCC(=O)C1=CC=CN=C1
- 5'-Hydroxycotinine (MNXM10273; chebi:173530), C10H12N2O2, charge 0, SMILES CN1C(=O)CC[C@@]1(O)C1=CC=CN=C1

The same reaction in each source database:
- MetaCyc RXN66-164: 5'-hydroxycotinine => 4-oxo-4-(3-pyridyl)-N-methylbutanamide
- ModelSEED rxn26820 (RXN66-164.c): 5'-hydroxycotinine = 4-(3-pyridyl)-4-oxo-N-methylbutyramide
